KSR2 (kinase suppressor of ras 2)
Signalling relations curated in SPIKE. Organism: Homo sapiens.

- Downstream: KSR2 inhibits (-) MAP3K8 by phosphorylation [Channavajhala 2003, PMID 12975377]